Organism: Xylella fastidiosa (strain Temecula1 / ATCC 700964)

Sub-pathway: CMP-3-deoxy-D-manno-octulosonate from 3-deoxy-D-manno-octulosonate and CTP
Step 1 of 1: 3-deoxy-manno-octulosonate cytidylyltransferase, gene kdsB (PD_1337), UniProt Q87BW1, EC 2.7.7.38
  3-deoxy-alpha-D-manno-oct-2-ulosonate + CTP = CMP-3-deoxy-beta-D-manno-octulosonate + diphosphate [RHEA:23448]
  Location: Cytoplasm
  Function: Activates KDO (a required 8-carbon sugar) for incorporation into bacterial lipopolysaccharide in Gram-negative bacteria.
  Evidence for the pathway: by sequence model

Pathway: CMP-3-deoxy-D-manno-octulosonate biosynthesis (nucleotide-sugar biosynthesis) in Xylella fastidiosa (strain Temecula1 / ATCC 700964).
